Pathway: L-valine biosynthesis
Organism: Salmonella newport (strain SL254)

Class: Amino-acid biosynthesis

Sub-pathway: L-valine from pyruvate
Step 2 of 4: Ketol-acid reductoisomerase (NADP(+)), gene ilvC (SNSL254_A4191), UniProt B4SZ22, EC 1.1.1.86
  (2R)-2,3-dihydroxy-3-methylbutanoate + NADP(+) = (2S)-2-acetolactate + NADPH + H(+) [RHEA:22068]
  (2R,3R)-2,3-dihydroxy-3-methylpentanoate + NADP(+) = (S)-2-ethyl-2-hydroxy-3-oxobutanoate + NADPH + H(+) [RHEA:13493]
  Cofactors: Mg(2+)
  Function: Involved in the biosynthesis of branched-chain amino acids (BCAA). Catalyzes an alkyl-migration followed by a ketol-acid reduction of (S)-2-acetolactate (S2AL) to yield (R)-2,3-dihydroxy-isovalerate. In the isomerase reaction, S2AL is rearranged via a Mg-dependent methyl migration to produce 3-hydroxy-3-methyl-2-ketobutyrate (HMKB). In the reductase reaction, this 2-ketoacid undergoes a metal-dependent reduction by NADPH to yield (R)-2,3-dihydroxy-isovalerate.
  Evidence for the pathway: by sequence model
Step 3 of 4: Dihydroxy-acid dehydratase, gene ilvD (SNSL254_A4186), UniProt B4SZ17, EC 4.2.1.9
  (2R)-2,3-dihydroxy-3-methylbutanoate => 3-methyl-2-oxobutanoate + H2O [RHEA:24809]
  (2R,3R)-2,3-dihydroxy-3-methylpentanoate => (S)-3-methyl-2-oxopentanoate + H2O [RHEA:27694]
  Cofactors: [2Fe-2S] cluster, Mg(2+)
  Evidence for the pathway: by sequence model
